Class: enzyme

Ligands:
- compound 10b [PMID: 41766566] (inhibitor, inhibition; pIC50 5.8; human; PMID 41766566)

Target: D-dopachrome tautomerase
Family: Macrophage migration inhibitory factor (MIF) family proteins
Genes: human DDT; mouse Ddt; rat Ddt